SCC4 (SGD:S000000949)
Organism: Saccharomyces cerevisiae S288C
Type: Gene Ontology causal activity model

Annotated activities:
- SCC4 has kinetochore binding; input CTF19 [PMID 28938124]
- SCC4 acts in mitotic sister chromatid cohesion [PMID 10882066]
- SCC4 acts in rDNA chromatin condensation [PMID 18708580]
- SCC4 acts in establishment of protein localization to chromatin [PMID 10882066]
- SCC4 acts in mitotic chromosome condensation [PMID 18708580]
- SCC4 acts in double-strand break repair [PMID 15610742]
Other statements:
- SCC4 (located in chromatin) [PMID 10882066]
- SCC4 (part of SMC loading complex) [PMID 10882066]